Enzyme: EGFR (epidermal growth factor receptor)
Species: Homo sapiens
Database: iPTMnet

Substrates (phosphorylation sites) (47):
- VAV2 (vav guanine nucleotide exchange factor 2): Y142 (HPRD); Y159 (HPRD); Y172 (HPRD); Y142 (neXtProt); Y159 (neXtProt); Y172 (neXtProt); Y142 (SIGNOR); Y159 (SIGNOR); Y172 (SIGNOR); Y142 (UniProt); Y159 (UniProt); Y172 (UniProt); PMID 12454019, 17016520, 17389395, 11516622, 10618391
- CALM2 (calmodulin 2): Y100 (SIGNOR); PMID 3415247
- CCDC50 (coiled-coil domain containing 50): Y217 (neXtProt); Y279 (neXtProt); Y304 (neXtProt); Y217 (SIGNOR); Y279 (SIGNOR); Y304 (SIGNOR); PMID 19059208
- GRB2 (growth factor receptor bound protein 2): Y168 (HPRD); Y209 (SIGNOR); PMID 11726515
- LRRK1 (leucine rich repeat kinase 1): Y971 (neXtProt); PMID 22337768
- GAB1 (GRB2 associated binding protein 1): Y285 (HPRD); Y307 (HPRD); Y373 (HPRD); Y406 (HPRD); Y447 (HPRD); Y472 (HPRD); Y589 (HPRD); Y627 (HPRD); Y659 (HPRD); Y619 (HPRD); Y657 (HPRD); Y689 (HPRD); Y285 (neXtProt); Y373 (neXtProt); Y406 (neXtProt); Y447 (neXtProt); Y472 (neXtProt); Y619 (neXtProt); Y657 (neXtProt); Y689 (neXtProt); Y285 (SIGNOR); Y373 (SIGNOR); Y406 (SIGNOR); Y447 (SIGNOR); Y472 (SIGNOR); Y589 (SIGNOR); Y627 (SIGNOR); Y659 (SIGNOR); PMID 10734310, 16497976, 10978177, 17389395, 17016520, 19901323, 20068231, 18669648, 9890893
- ERBB3 (erb-b2 receptor tyrosine kinase 3): Y1276 (SIGNOR); Y1289 (SIGNOR); PMID 7929151
- EZR (ezrin): Y146 (HPRD); Y354 (HPRD); Y146 (neXtProt); Y354 (neXtProt); Y146 (SIGNOR); Y354 (SIGNOR); PMID 12560083, 1382070, 15647376
- PCNA (proliferating cell nuclear antigen): Y211 (neXtProt); Y211 (SIGNOR); Y211 (UniProt); PMID 17115032
- HGS (hepatocyte growth factor-regulated tyrosine kinase substrate): Y329 (HPRD); Y334 (neXtProt); Y329 (SIGNOR); Y334 (SIGNOR); PMID 12953068, 17016520
- EPB41 (erythrocyte membrane protein band 4.1): Y437 (HPRD); Y418 (HPRD); Y418 (neXtProt); Y660 (SIGNOR); Y660 (UniProt); PMID 1647028
- CTNND1 (catenin delta 1): Y228 (HPRD); Y228 (neXtProt); Y228 (SIGNOR); PMID 14996911, 17016520, 17389395, 20068231
- ASAP3 (ArfGAP with SH3 domain, ankyrin repeat and PH domain 3): Y34 (SIGNOR); PMID 23776207
- CALM3 (calmodulin 3): Y100 (SIGNOR); PMID 3415247
- PLD2 (phospholipase D2): Y179 (HPRD); Y296 (neXtProt); Y179 (SIGNOR); PMID 9837959, 20176813
- PPP2CA (protein phosphatase 2 catalytic subunit alpha): Y307 (neXtProt); PMID 1325671
- MUC1 (mucin 1, cell surface associated): Y238 (HPRD); Y229 (HPRD); Y247 (HPRD); Y1229 (SIGNOR); Y1229 (UniProt); PMID 11152665, 11483589
- GRK2 (G protein-coupled receptor kinase 2): Y13 (neXtProt); Y86 (neXtProt); Y92 (neXtProt); PMID 18463167
- SHC3 (SHC adaptor protein 3): Y218 (neXtProt); Y219 (neXtProt); Y256 (neXtProt); Y257 (neXtProt); Y283 (neXtProt); Y301 (neXtProt); PMID 11791173
- ABCA1 (ATP binding cassette subfamily A member 1): S2054 (SIGNOR); PMID 12196520
- CEACAM1 (CEA cell adhesion molecule 1): Y493 (UniProt); PMID 18424730
- AXL (AXL receptor tyrosine kinase): Y779 (RLIMS-P); PMID 27775700
- STAT5B (signal transducer and activator of transcription 5B): Y699 (HPRD); Y725 (HPRD); Y740 (HPRD); Y743 (HPRD); Y699 (SIGNOR); Y725 (SIGNOR); Y740 (SIGNOR); Y743 (SIGNOR); PMID 11751923, 17016520
- CTNNB1 (catenin beta 1): Y654 (neXtProt); PMID 14517306, 9233779
- PTPN1 (protein tyrosine phosphatase non-receptor type 1): Y66 (HPRD); Y66 (neXtProt); Y66 (SIGNOR); Y66 (UniProt); PMID 11106648, 11506178, 9355745
- PLCG1 (phospholipase C gamma 1): Y472 (HPRD); Y771 (HPRD); Y783 (HPRD); Y1253 (neXtProt); Y472 (neXtProt); Y771 (neXtProt); Y783 (neXtProt); Y1253 (SIGNOR); Y472 (SIGNOR); Y771 (SIGNOR); Y783 (SIGNOR); PMID 12601080, 1689310, 19901323, 15144186, 16497976, 17016520, 17389395, 20068231, 7682059, 8657103, 8885868, 9176240
- PKIA (cAMP-dependent protein kinase inhibitor alpha): Y8 (HPRD); Y8 (neXtProt); Y8 (SIGNOR); PMID 2434500, 1956339
- RGS16 (regulator of G protein signaling 16): Y168 (HPRD); Y177 (HPRD); Y168 (neXtProt); Y168 (SIGNOR); Y177 (SIGNOR); Y168 (UniProt); PMID 11602604, 12588871
- RASA1 (RAS p21 protein activator 1): Y460 (HPRD); Y283 (HPRD); Y460 (neXtProt); Y460 (SIGNOR); PMID 1850098
- STAM2 (signal transducing adaptor molecule 2): Y192 (HPRD); PMID 10993906, 11687594, 17389395, 19901323
- SCAMP3 (secretory carrier membrane protein 3): Y41 (HPRD); PMID 15144186, 9658162
- PRKCD (protein kinase C delta): Y313 (neXtProt); Y334 (neXtProt); PMID 17956904
- PTK2 (protein tyrosine kinase 2): Y194 (neXtProt); Y5 (neXtProt); Y194 (SIGNOR); Y5 (SIGNOR); PMID 20802513
- ANXA1 (annexin A1): Y21 (neXtProt); Y21 (SIGNOR); Y21 (UniProt); PMID 2457390, 24103589
- GSTP1 (glutathione S-transferase pi 1): Y199 (neXtProt); Y4 (neXtProt); Y8 (neXtProt); Y199 (SIGNOR); Y4 (SIGNOR); Y8 (SIGNOR); Y199 (UniProt); Y4 (UniProt); PMID 19254954
- CRK (CRK proto-oncogene, adaptor protein): Y221 (HPRD); Y221 (neXtProt); Y221 (SIGNOR); PMID 11956190, 12198159, 17016520, 20068231, 8875975, 9480911, 9642287
- EPS15 (epidermal growth factor receptor pathway substrate 15): Y849 (HPRD); Y849 (neXtProt); Y849 (SIGNOR); Y849 (UniProt); PMID 10953014, 17016520, 17389395, 24269888, 19690332
- EGFR (epidermal growth factor receptor): Y1016 (HPRD); Y1069 (HPRD); Y1092 (HPRD); Y1110 (HPRD); Y1172 (HPRD); Y1197 (HPRD); Y1016 (neXtProt); Y1069 (neXtProt); Y1092 (neXtProt); Y1110 (neXtProt); Y1138 (neXtProt); Y1172 (neXtProt); Y1197 (neXtProt); Y869 (neXtProt); Y998 (neXtProt); Y1016 (SIGNOR); Y1069 (SIGNOR); Y1092 (SIGNOR); Y1110 (SIGNOR); Y1172 (SIGNOR); Y1197 (SIGNOR); Y869 (SIGNOR); Y1016 (UniProt); Y1092 (UniProt); Y1110 (UniProt); Y1172 (UniProt); Y1197 (UniProt); Y998 (UniProt); PMID 16799092, 8845374, 10635327, 17016520, 17389395, 18669648, 18691976, 9363897, 11983694, 16729043, 18707149, 19651622 and 10 more
- HDAC6 (histone deacetylase 6): Y570 (neXtProt); Y570 (SIGNOR); PMID 20029029
- CALM1 (calmodulin 1): Y100 (HPRD); Y100 (SIGNOR); PMID 12153558, 16497976, 17016520, 17287340, 17389395, 18578522, 18669648, 18707149, 19901323, 20068231, 3415247, 7925415
- SCAMP1 (secretory carrier membrane protein 1): Y37 (HPRD); PMID 9658162
- SHC1 (SHC adaptor protein 1): Y239 (neXtProt); Y240 (neXtProt); Y317 (neXtProt); PMID 9388490
- CBL (Cbl proto-oncogene): Y700 (HPRD); Y731 (HPRD); Y774 (HPRD); Y371 (neXtProt); PMID 11239464, 11994282, 15556646, 16497976, 17389395, 10092522, 10799548, 9890970, 10635327
- MFAP3L (microfibril associated protein 3 like): Y287 (UniProt); PMID 24735981
- ERBB2 (erb-b2 receptor tyrosine kinase 2): Y1248 (HPRD); Y1218 (HPRD); Y1248 (SIGNOR); PMID 12354693, 1706616, 17389395, 17426253, 11500516
- STAT1 (signal transducer and activator of transcription 1): Y701 (HPRD); Y701 (RLIMS-P); PMID 10918587, 11294897, 11839738, 12637327, 12817007, 15322115, 7543024, 7657660, 7690989
- TRIP13 (thyroid hormone receptor interactor 13): Y56 (SIGNOR); PMID 32860853
